Regulon: FMN regulon
Species: Lactobacillus salivarius subsp. salivarius UCC118
Database: RegPrecise 3
Biological process: Riboflavin biosynthesis
Effector: Flavin mononucleotide
Regulator family: RF00050
Regulog: FMN - Lactobacillaceae
Regulator type: RNA regulatory element
Size: 1 genes in 1 operons
Method: comparative genomics reconstruction; positions are relative to the first gene's start codon

Regulated operons:
Operon ribU
  Element: TAGGTGTCTTCAGAG... at -238 (score 98.4)
  ribU (LSL_0937): Substrate-specific component RibU of riboflavin ECF transporter
